Pathway figure: Dysregulated process of de novo fatty acid synthesis in CRC cells
Paper: Mechanisms of drug resistance in nutrient-depleted colorectal cancer cells: insights into lysosomal and mitochondrial drug sequestration. Serra Gülse Köse, et al. Biol Open. 2024 Oct 15;13(10). PMC11554266, F2

Caption: The dysregulated process of de novo fatty acid synthesis in CRC cells. Enhanced glucose metabolism drives the production of acetyl-CoA, which feeds into the TCA cycle. Citrate is then exported to the cytoplasm, where CL catalyzes its conversion back into acetyl-CoA, a precursor for fatty acid biosynthesis. Key enzymes such as ACC and FASN drive this process, providing essential lipid components for cell membrane formation and energy storage, thereby supporting cancer cell proliferation and progression. The figure was generated by using BioRender.com (“Metabolic pathway in mitochondria”). LD, lipid droplets; CL, citrate lyase; ACC, acetyl-CoA carboxylase; FASN, fatty acid synthase; FATP/CD36, fatty acid transporters
